Text mining of the figure suggests these Homo sapiens genes: PPAT, GPAM, DGAT1, TMED7, LINC01194, LPA

Caption: Three Enzymes, GPAT, LPAT, DGAT, determine the TAG structure in the TAG biosynthetic pathway. G3P glycerol-3-phosphate, LPA lysophosphatidic acid, PA phosphatidic acid, DAG diacylglycerol, TAG triacylglycerol, GPAT glycerol-3-phosphate acyltransferase, LPAT lysophosphatidic acid acyltransferase, DGAT acyl-CoA: diacylglycerol acyltransferase, PDAT phospholipid: diacylglycerol acyltransferase
Paper: Increasing cocoa butter-like lipid production of Saccharomyces cerevisiae by expression of selected cocoa genes. Yongjun Wei, et al. AMB Express. 2017;7:34. PMC5293708, F1
Pathway figure: Three Enzymes, GPAT, LPAT, DGAT, determine the TAG structure in the TAG biosynthetic pathway
